A compound

Properties:
* Formula: C14H12O3S
* Exact mass: 260.0507
* Mol weight: 260.31

The compound described above: Suprofen
KEGG compound C07320

Comment:
* Same as: D00452

Cross-references:
* CAS: 40828-46-4
* PubChem: 9528
* ChEBI: 9362
* NIKKAJI: J16.410K
